Candidate Homo sapiens genes, from OCR of the figure and alias matching: SND1, IGFBP7, MMP9, CTNNB1

Caption: AEG-1/MTDH/LYRIC promotes hepatocarcinogenesis. In HCC genomic amplification (8q22 gain), downregulation of miRNA-375 and stabilization of AEG-1/MTDH/LYRIC protein by monoubiquitination have been identified as potential mechanisms of AEG-1/MTDH/LYRIC overexpression. Microarray analysis identified AEG-1/MTDH/LYRIC downstream genes (left box). AEG-1/MTDH/LYRIC increases LEF-1 with resultant activation of β-catenin pathway. AEG-1/MTDH/LYRIC induces the transcription factor late SV40 factor (LSF) which transcriptionally regulates osteopontin (OPN), matrix metalloproteinase-9 (MMP9), and thymidylate synthase (TS). AEG-1/MTDH/LYRIC downregulates insulin-like growth factor-binding protein-7 (IGFBP7), an inducer of senescence. Right box shows AEG-1/MTDH/LYRIC-interacting proteins identified in HCC cells. AEG-1/MTDH/LYRIC interacts with staphylococcal nuclease domain containing-1 (SND1) and together these two proteins increase RNA-induced silencing complex (RISC) activity that facilitates oncogenic miRNA-mediated degradation of tumor suppressor mRNAs. AEG-1/MTDH/LYRIC interacts with the translational machinery that potentially facilitates association of specific mRNAs, such as multidrug resistance 1 (MDR1) and coagulation factor XII (FXII), to polysome increasing their translation. The net effects of these events are augmentation of hallmarks of cancer.
Paper: AEG-1/MTDH/LYRIC in Liver Cancer. Devanand Sarkar. Adv Cancer Res. ;120:193-221. PMC3924581, Figure 7.1
Pathway figure: AEG-1/MTDH/LYRIC promotes hepatocarcinogenesis
